Causal activity model. Organism: Mus musculus.

1. protein binding, enabled by Ush2a [physical interaction: PMID 16301217]
Other statements:
- Ush2a (located in not stereocilium (part of auditory hair cell (part of inner ear))) [direct assay: PMID 16301217]
- Ush2a (located in stereocilium (part of cochlear outer hair cell; part of inner ear)) [direct assay: PMID 16301217]

Gene products: Ush2a

Model: enabled by mUSH2A/isom3 Mmus